violaxanthin deepoxidase / antheraxanthin deepoxidase (NPQ1, UniProt Q39249)

Organism: Arabidopsis thaliana
EC: 1.23.5.1

Function
Violaxanthin deepoxidase / antheraxanthin deepoxidase is an enzyme in the chloroplast that catalyzes two reactions in the xanthophyll cycle: the conversion of violaxanthin to antheraxanthin and the conversion of antheraxanthin to zeaxanthin.

Reactions catalysed
Violaxanthin + Ascorbic acid + Hydrogen Ion => antheraxanthin + Water + Dehydroascorbic acid
antheraxanthin + Ascorbic acid + Hydrogen Ion => Zeaxanthin + Dehydroascorbic acid + Water
antheraxanthin + 2 Ascorbic acid => Zeaxanthin + 2 Water + 2 Dehydroascorbic acid
Violaxanthin + 2 Ascorbic acid => antheraxanthin + 2 Water + 2 Dehydroascorbic acid